Caption: Model of the signal transduction pathway affecting expression of pulse-dependent genes. (Modified from reference .) When cAMP binds to the surface receptor CAR1, both the adenylyl cyclase ACA and ERK2 are activated. cAMP accumulates as the consequence of inhibition of the phosphodiesterase RegA and stimulates PKA activity, which is necessary for induction of pulse-dependent genes. PKA subsequently inhibits ERK2, and RegA is reactivated, thereby terminating the response to the original cAMP pulse. In the absence of ACA activity (indicated by a cross), the minor adenylyl cyclase generates sufficient cAMP to activate PKA.
Paper: Genome-Wide Expression Analyses of Gene Regulation during Early Development of Dictyostelium discoideum. Negin Iranfar, et al. Eukaryot Cell. 2003 Aug;2(4):664-670. PMC178357, F5
Pathway figure: Model of the signal transduction pathway affecting expression of pulse-dependent genes
